3,6-anhydro-alpha-L-galactonate cycloisomerase (EC 5.5.1.25): catalytic mechanism

The catabolic fate of the major monomeric sugar of red macroalgae, 3,6-anhydro-L-galactose (AHG), is poorly understood. AHG is not catabolised by ordinary fermentative microorganisms, and it hampers the utilisation of red macroalgae as renewable biomass for biofuel and chemical production. However, characterisation of two enzymes in Vibrio sp., a marine bacterium capable of catabolising AHG as a sole carbon source, revealed two key metabolic intermediates of AHG, 3,6-anhydrogalactonate (AHGA) and 2-keto-3-deoxy-galactonate. This entry represents the isomerase that converts 3,6-anhydro-alpha-L-galactonate to 2-dehydro-3-deoxy-D-galactonate.
Reference protein: 3,6-anhydro-alpha-L-galactonate cycloisomerase, Vejaci (H2IFX0) of Vibrio sp. (strain EJY3)
Reaction: 3,6-anhydro-L-galactonate (CHEBI:83435) => 2-keto-3-deoxy-L-galactonate (CHEBI:75545)

Catalytic residues:
- His300: proton shuttle (general acid/base)
- Asp273: modifies pKa
- Asp198: metal ligand
- Glu224: metal ligand
- Glu250: metal ligand
- Lys169: proton shuttle (general acid/base)

Mechanism proposal 1 (rating 3 of 3): Although there is no crystal structure of the enzyme currently known, it is a member of the Enolase superfamily and so it is assumed that it acts in a similar manner to other superfamily members. A general acid/base abstracts a proton alpha to the carbonyl group and a second general acid/base reprotonates the substrate in the new position.
Step 1. 
References: The novel catabolic pathway of 3,6-anhydro-L-galactose, the main component of red macroalgae, in a marine bacterium. (PMID:25156229)
